Reaction: CMP (MNXM1103302) + Phosphatidylglycerol (MNXM725992) + 2 CoA (MNXM727276) + 2 phosphate (MNXM9) = CTP (MNXM1103718) + 2 d (MNXM507442) + 2 sn-glycerol 3-phosphate (MNXM66) + 2 H2O (WATER)
Not balanced or not checked.
Compounds:
- CMP (MNXM1103302; chebi:60377), C9H12N3O8P, charge -2, SMILES NC1=NC(=O)N([C@@H]2O[C@H](COP(=O)([O-])[O-])[C@@H](O)[C@H]2O)C=C1
- Phosphatidylglycerol (MNXM725992; seedM:cpd11652), C8H12O10P*2, charge -1, SMILES [*]C(=O)OC[C@H](COP(=O)([O-])OC[C@@H](O)CO)OC([*])=O
- CoA (MNXM727276; chebi:57287), C21H32N7O16P3S, charge -4, SMILES CC(C)(COP(=O)([O-])OP(=O)([O-])OC[C@H]1O[C@@H](N2C=NC3=C2N=CN=C3N)[C@H](O)[C@@H]1OP(=O)([O-])[O-])[C@@H](O)C(=O)NCCC(=O)NCCS
- phosphate (MNXM9; chebi:43474), HO4P, charge -2, SMILES [H]OP(=O)([O-])[O-]
- CTP (MNXM1103718; chebi:37563), C9H12N3O14P3, charge -4, SMILES NC1=NC(=O)N([C@@H]2O[C@H](COP(=O)([O-])OP(=O)([O-])OP(=O)([O-])[O-])[C@@H](O)[C@H]2O)C=C1
- d (MNXM507442; seedM:cpd29957)
- sn-glycerol 3-phosphate (MNXM66; chebi:57597), C3H7O6P, charge -2, SMILES O=P([O-])([O-])OC[C@H](O)CO
- H2O (WATER; mnx:WATER), H2O, charge 0, SMILES [H]O[H]

The same reaction in each source database:
- ModelSEED: 2 H2O + CTP + 2 Glycerol-3-phosphate + 2 d = 2 Phosphate + 2 CoA + CMP + Phosphatidylglycerol

Names: Average PG Lipid; JM_Cre_225; glycerol-3-phosphate 1-O-acyltransferase; 1-acylglycerol-3-phosphate O-acyltransferase; phosphatidate cytidylyltransferase; CDP-diacylglycerol--glycerol-3-phosphate 1-phosphatidyltransferase; phosphatidylglycerophosphatase
EC numbers: 2.3.1.15 (glycerol-3-phosphate 1-O-acyltransferase); 2.3.1.51 (1-acylglycerol-3-phosphate O-acyltransferase); 2.7.7.41 (phosphatidate cytidylyltransferase); 2.7.8.5 (CDP-diacylglycerol--glycerol-3-phosphate 1-phosphatidyltransferase); 3.1.3.27 (phosphatidylglycerophosphatase)
Source identifiers: ModelSEED rxn33926
MetaNetX MNXR180437
